Relations of Homo sapiens BTBD9 in Comparative Toxicogenomics Database, through Pathway Commons

BTBD9 is affected by 4,4'-sulfonyldiphenol [PMID 31601247]; 8-Br-cAMP [PMID 22079614]; Arsenic [PMID 25304211]; FR900359 [PMID 37730182]; O-methyleugenol [PMID 32234424]; aflatoxin B1 [PMID 21641981, 27153756, 30157460]; aristolochic acid A [PMID 33212167]; benzo[a]pyrene [PMID 19770486, 20064835, 21715664, 21871943, 26238291, 27901495]; benzo[a]pyrene diol epoxide I [PMID 26238291]; bisphenol A [PMID 31601247]; butanal [PMID 26079696]; cisplatin [PMID 27392435]; doxorubicin [PMID 29803840]; fulvestrant [PMID 31601247]; lead(0) [PMID 19921347]; methotrexate [PMID 24449571]; paracetamol [PMID 22230336]; sunitinib [PMID 31533062]; urethane [PMID 28818685]; valproic acid [PMID 29154799].